EC 2.6.1.35: glycine-oxaloacetate transaminase (BRENDA)
Synonyms: aminotransferase, glycine-oxalacetate, glycine-oxalacetate aminotransferase, GOAT
BRENDA pathways: glycine metabolism
KEGG pathways: Biosynthesis of secondary metabolites; Glycine, serine and threonine metabolism; Glyoxylate and dicarboxylate metabolism; Methane metabolism; Microbial metabolism in diverse environments
MetaCyc pathways: L-serine biosynthesis II; formaldehyde assimilation I (serine pathway); photorespiration I; photorespiration II; photorespiration III

Gibbs, R.G.; Morris, J.G. Formation of glycine from glyoxylate in Micrococcus denitrificans (1966), Biochem. J., 99, 27P-28P.
Organisms: Paracoccus denitrificans
Protein: inducible
Natural substrates and products: glyoxylate + L-aspartate <=> glycine + oxaloacetate (key reaction in 3-hydroxy-aspartate pathway of glyoxylate metabolism)
Substrates and products: glyoxylate + L-aspartate <=> glycine + oxaloacetate (reverse reaction: specific for glyoxylate as amino acceptor); glyoxylate + L-aspartate <=> glycine + oxaloacetate (poor substrates are asparagine or threo-L-beta-hydroxyaspartate); glyoxylate + L-aspartate <=> glycine + oxaloacetate (favoured reaction, equilibrium in direction of glycine formation); glyoxylate + L-serine <=> hydroxypyruvate + glycine (transamination at about 30% the rate of L-aspartate)
Cofactors: pyridoxal 5'-phosphate (requirement)
Metals and ions: no metal ion requirement
Inhibitors (-): erythro-L-hydroxyaspartate (competitive versus L-aspartate and L-serine); L-serine (competitive versus L-aspartate)
KM: 0.43 mM for glyoxylate (pH 7.1, 25°C, with substrate L-aspartate); 1.9 mM for L-aspartate (pH 7.1, 25°C)
Specific activity: 0.043 µmol/min/mg (partially purified enzyme)
pH optimum: 7.1
pH stability: 7 (quite stable at 2°C)
Thermal stability: 2 °C (quite stable at pH 7.0)
Storage: 2°C, partially purified enzyme, pH 7.0, quite stable
Purification: partial, 40fold

Herbert, R.A.; Macfarlane, G.T. Asparagine and glutamine metabolism in Rhodopseudomonas acidophila (1980), Arch. Microbiol., 128, 233-238.
Organisms: Rhodoblastus acidophilus, Rhodoblastus acidophilus 7050 / DSM 137
Protein: inducible; type strain [Rhodoblastus acidophilus]; type strain [Rhodoblastus acidophilus 7050 / DSM 137]
Natural substrates and products: glyoxylate + L-aspartate -> glycine + oxaloacetate (biosynthetic pathway, overview) [Rhodoblastus acidophilus, Rhodoblastus acidophilus 7050 / DSM 137]
Substrates and products: glyoxylate + L-aspartate -> glycine + oxaloacetate [Rhodoblastus acidophilus, Rhodoblastus acidophilus 7050 / DSM 137]
Activators (+): L-asparagine (enzyme induction when used as sole nitrogen source during growth) [Rhodoblastus acidophilus]; L-glutamine (enzyme induction when used as sole nitrogen source during growth) [Rhodoblastus acidophilus]
Inhibitors (-): no inhibition by methionine sulfoximine [Rhodoblastus acidophilus]
pH optimum: 7.1 (assay at) [Rhodoblastus acidophilus]
Names used: GOAT [Rhodoblastus acidophilus]

Caballero, F.J.; Igeño, I.; Cárdenas, J.; Castillo, F. Regulation of reduced nitrogen assimilation in Rhodobacter capsulatus E1F1 (1989), Arch. Microbiol., 152, 508-511.
Organisms: Rhodobacter capsulatus, Rhodobacter capsulatus E1F1
Protein: inducible [Rhodobacter capsulatus]
Natural substrates and products: glyoxylate + L-aspartate <=> glycine + oxaloacetate [Rhodobacter capsulatus, Rhodobacter capsulatus E1F1]
Specific activity: 0.23 µmol/min/mg (activity depends on growth substrates) [Rhodobacter capsulatus]
pH optimum: 7.8 (assay at) [Rhodobacter capsulatus]
Names used: GOAT [Rhodobacter capsulatus]